EC 3.2.1.1, alpha-amylase (SABIO-RK enzyme)
Other names: Taka-amylase A; glycogenase; 4-alpha-D-glucan glucanohydrolase; alpha amylase, alpha-amylase; endoamylase; 1,4-alpha-D-glucan glucanohydrolase
Class: Hydrolases > Glycosidases > Hydrolysing O-glycosyl compounds

Reactions measured:
- H2O + Maltotriose <-> alpha-D-Glucose + Maltose
- H2O + 4-Nitrophenyl-alpha-D-maltoheptaoside-4,6-O-ethylidene <-> 4,6-O-Ethylidene-alpha-D-maltopentaoside + 4-Nitrophenyl-alpha-D-maltoside
- H2O + 2-Fluoro-alpha-L-idopyranosyluronic acid fluoride <-> p-Nitrophenol + 4,6-O-Benzylidene-4-nitrophenyl-alpha-D-maltoheptaoside
- H2O + n+m Amylose <-> n Amylose + m Amylose
- H2O + 4,6-O-Benzylidene-4-nitrophenyl-alpha-D-maltoheptaoside <-> p-Nitrophenol + 4,6-O-Benzylidene-alpha-D-maltoheptaoside
- H2O + Starch <-> Starch + Dextrin
- H2O + n+m Amylopectin <-> m Amylopectin + n Amylopectin
- H2O + o-Nitrophenylmaltoside <-> Maltose + o-Nitrophenol
- H2O + p-Nitrophenylmaltoside <-> Maltose + p-Nitrophenol
- H2O + p-Nitrophenylmaltotrioside <-> p-Nitrophenol + Maltotriose
- H2O + p-Nitrophenylmaltotetraoside <-> p-Nitrophenol + Maltotetraose
- H2O + p-Nitrophenylmaltopentaoside <-> p-Nitrophenol + Maltopentaose
- H2O + p-Nitrophenylmaltohexaoside <-> p-Nitrophenol + Maltohexaose
- H2O + p-Nitrophenylmaltoheptaoside <-> p-Nitrophenol + Maltoheptaose
- H2O + o-Nitrophenyl-alpha-maltoside <-> alpha-Maltose + o-Nitrophenol